Relations of Homo sapiens UPK2 in Comparative Toxicogenomics Database, through Pathway Commons

UPK2 is affected by 17beta-estradiol [PMID 19619570]; 2,3,7,8-tetrachlorodibenzodioxine [PMID 19619570]; Resveratrol [PMID 23557933]; S-(1,2-dichlorovinyl)-L-cysteine [PMID 35811015]; benzo[a]pyrene [PMID 27901495]; bis(2-chloroethyl) sulfide [PMID 25102026]; bis(2-ethylhexyl) phthalate [PMID 31163220]; bisphenol A [PMID 28711546]; cadmium atom [PMID 24376830]; ethylparaben [PMID 37690743]; lipopolysaccharide [PMID 35811015]; sodium arsenite [PMID 34032870].